microRNA: hsa-miR-6839-3p
Species: Homo sapiens
Database: miRTarBase
Content: experimentally tested microRNA to target interactions; genes are those of the organism named

Weak evidence from HITS-CLIP, PMID 19536157 (5):
- DLC1 (DLC1 Rho GTPase activating protein)
- DSTYK (dual serine/threonine and tyrosine protein kinase)
- GPR155 (G protein-coupled receptor 155)
- MTRF1L (mitochondrial translation release factor 1 like)
- POU2F2 (POU class 2 homeobox 2)

Weak evidence from HITS-CLIP, PMID 23313552 (4):
- DHFR2 (dihydrofolate reductase 2)
- NFYA (nuclear transcription factor Y subunit alpha)
- PARD3 (par-3 family cell polarity regulator)
- PTPN14 (protein tyrosine phosphatase non-receptor type 14)

Weak evidence from HITS-CLIP, PMID 23824327 (21):
- ANKS4B (ankyrin repeat and sterile alpha motif domain containing 4B)
- DCAF5 (DDB1 and CUL4 associated factor 5)
- ERGIC2 (ERGIC and golgi 2)
- HM13 (histocompatibility minor 13)
- LINC00632 (long independently transcribed non-coding RNA 632)
- MED7 (mediator complex subunit 7)
- NUP93 (nucleoporin 93)
- PRR11 (proline rich 11)
- RAB3IP (RAB3A interacting protein)
- RIOK3 (RIO kinase 3)
- SACK1D (scaffolding CK1 anchoring protein D)
- SERPING1 (serpin family G member 1)
- SGCD (sarcoglycan delta)
- SIX1 (SIX homeobox 1)
- SLC1A5 (solute carrier family 1 member 5)
- SLC22A3 (solute carrier family 22 member 3)
- SLFN12L (schlafen family member 12 like)
- SYNGAP1 (synaptic Ras GTPase activating protein 1)
- TIMELESS (timeless circadian regulator)
- TRPM7 (transient receptor potential cation channel subfamily M member 7)
- ZFP14 (ZFP14 zinc finger protein)

Weak evidence from HITS-CLIP, PMID 27418678 (3):
- ANO8 (anoctamin 8)
- NCDN (neurochondrin)
- PPM1N (protein phosphatase, Mg2+/Mn2+ dependent 1N (putative))

Weak evidence from PAR-CLIP, PMID 20371350 (5):
- AAK1 (AP2 associated kinase 1)
- H1-6 (H1.6 linker histone, cluster member)
- SDCBP (syndecan binding protein)
- TFDP1 (transcription factor Dp-1)
- ZBTB18 (zinc finger and BTB domain containing 18)

Weak evidence from PAR-CLIP, PMID 21572407 (3):
- CNNM2 (cyclin and CBS domain divalent metal cation transport mediator 2)
- TPRG1L (tumor protein p63 regulated 1 like)
- ARF1 (ARF GTPase 1)

Weak evidence from PAR-CLIP, PMID 22012620 (2):
- CCDC117 (coiled-coil domain containing 117)
- GPR82 (G protein-coupled receptor 82)

Weak evidence from PAR-CLIP, PMID 22100165 (1):
- OR2A4 (olfactory receptor family 2 subfamily A member 4)

Weak evidence from PAR-CLIP, PMID 23446348 (16):
- H3C4 (H3 clustered histone 4)
- DMXL1 (Dmx like 1)
- H2BC26 (H2B clustered histone 26)
- H1-2 (H1.2 linker histone, cluster member)
- RAB3B (RAB3B, member RAS oncogene family)
- H2BC13 (H2B clustered histone 13)
- H2BC9 (H2B clustered histone 9)
- TXNIP (thioredoxin interacting protein)
- CSNK1E (casein kinase 1 epsilon)
- H2BC6 (H2B clustered histone 6)
- HOXC8 (homeobox C8)
- H1-4 (H1.4 linker histone, cluster member)
- H2BC1 (H2B clustered histone 1)
- H3C2 (H3 clustered histone 2)
- H2BC3 (H2B clustered histone 3)
- HNRNPUL1 (heterogeneous nuclear ribonucleoprotein U like 1)

Weak evidence from PAR-CLIP, PMID 23592263 (5):
EIF1AD, IRF2BP2, LCORL, RSRC2, TENT4A

Weak evidence from PAR-CLIP, PMID 26701625 (4):
ELF3, GPR107, ONECUT3, PTMA
